FAHD1 (Homo sapiens): relations recorded in Comparative Toxicogenomics Database

FAHD1 is affected by Bisphenol B [PMID 34186270]; CH-223191 [PMID 29704546]; aflatoxin B1 [PMID 27153756]; benzo[a]pyrene [PMID 27901495, 32234424]; benzo[a]pyrene diol epoxide I [PMID 19150397]; bisphenol A [PMID 30816183, 32528016, 33670352]; bisphenol F [PMID 34186270]; cadmium atom [PMID 24376830]; carteolol [PMID 37120125]; copper(II) sulfate [PMID 19549813]; cyclosporin A [PMID 25562108]; ivermectin [PMID 32959892]; nickel atom [PMID 14575637]; ochratoxin A [PMID 22124623]; paracetamol [PMID 21420995, 25704631, 32479839, 33387578]; perfluorooctanoic acid [PMID 26879310]; phenobarbital [PMID 19159669]; sunitinib [PMID 31533062]; trichostatin A [PMID 14575637]; urethane [PMID 28818685]; valproic acid [PMID 23179753, 25979313, 27188386].